Possible Homo sapiens genes, matched automatically to the figure's text: HMOX1, NLRP3, SOD2, SOD1, SOD3, GSTA2, GSTM1, GSTM3, GSTP1, GSTZ1, GSTA5, GSTK1, GSTA1, GSTA3, GSTA4, GSTM2, GSTM4, GSTM5, GSTT2, GSTO1, GSTO2, GSTT2B

Caption: Schematic diagram depicting the role of XIAP in HFD-induced steatohepatitis. In response to a prolonged challenge with fat-rich diet ingestion, enhanced oxidative stress injury caused by circulatory free fatty acid promotes NLRP3 inflammasome mediated inflammation infiltration, followed by generation of down-stream pro-inflammatory cytokines, ultimately facilitates metabolic disorder associated lipid accumulation in liver. In contrast, activated XIAP and Nrf2 activity are associated with decreased oxidative stress. Circulatory free fatty acid may suppress XIAP expression, further reduce Nrf2 pathway activation. Up-regulation of XIAP may act as the upstream to inhibit ROS generation and induce Nrf2 and other antioxidants activity. In addition, elevated Nrf2 activity and down-stream anti-oxidants including HO-1, NQO-1, SOD or GST further inhibit inflammatory response, finally relieve lipid deposition in liver and hepatic inflammation.
Paper: Effects of XIAP on high fat diet-induced hepatic steatosis: a mechanism involving NLRP3 inflammasome and oxidative stress. Shi Zilu, et al. Aging (Albany NY). 2019 Dec 31;11(24):12177-12201. PMC6949096, F12
Pathway figure: Schematic diagram depicting the role of XIAP in HFD-induced steatohepatitis
